EC 1.14.11.40: enduracididine beta-hydroxylase (BRENDA)
Reaction: L-enduracididine + 2-oxoglutarate + O2 = (3S)-3-hydroxy-L-enduracididine + succinate + CO2
Class: Oxidoreductases > Acting on paired donors, with incorporation or reduction of molecular oxygen > With 2-oxoglutarate as one donor, and incorporation of one atom of oxygen into each donor
Synonyms: enduracididine beta-hydroxylase, MppO

Magarvey, N.A.; Haltli, B.; He, M.; Greenstein, M.; Hucul, J.A. Biosynthetic pathway for mannopeptimycins, lipoglycopeptide antibiotics active against drug-resistant gram-positive pathogens (2006), Antimicrob. Agents Chemother., 50, 2167-2177.
Organisms: Streptomyces hygroscopicus
Protein: mppO (Q643C1)
Names used: enduracididine beta-hydroxylase; MppO

Haltli, B.; Tan, Y.; Magarvey, N.A.; Wagenaar, M.; Yin, X.; Greenstein, M.; Hucul, J.A.; Zabriskie, T.M. Investigating beta-hydroxyenduracididine formation in the biosynthesis of the mannopeptimycins (2005), Chem. Biol., 12, 1163-1168.
Organisms: Streptomyces hygroscopicus, Streptomyces hygroscopicus NRRL 30439
Natural substrates and products: L-enduracididine + 2-oxoglutarate + O2 -> (3S)-3-hydroxy-L-enduracididine + succinate + CO2 (biosynthesis of the nonproteinogenic amino acid beta-hydroxy-enduracididine, a component of the mannopeptimycins (cyclic glycopeptide antibiotics), produced by Streptomyces hygroscopicus NRRL 30439) [Streptomyces hygroscopicus, Streptomyces hygroscopicus NRRL 30439]
Substrates and products: L-enduracididine + 2-oxoglutarate + O2 -> (3S)-3-hydroxy-L-enduracididine + succinate + CO2 (MppO specifically hydroxylates L-enduracididine) [Streptomyces hygroscopicus, Streptomyces hygroscopicus NRRL 30439]; no activity with L-arginine or dideoxy-mannopeptimycin-gamma [Streptomyces hygroscopicus, Streptomyces hygroscopicus NRRL 30439]
Metals and ions: Fe2+ (required for activity) [Streptomyces hygroscopicus]
Function: malfunction (the role of MppO in beta-hydroxyenduracididine biosynthesis is confirmed through inactivation of mppO, which yields a strain that produces dideoxy-mannopeptimycins. MppO is responsible for introducing the beta-hydroxy group of both the D- and L-beta-hydroxyenduracididine residues) [Streptomyces hygroscopicus]; physiological function (biosynthesis of the nonproteinogenic amino acid beta-hydroxy-enduracididine, a component of the mannopeptimycins (cyclic glycopeptide antibiotics), produced by Streptomyces hygroscopicus NRRL 30439) [Streptomyces hygroscopicus]
Subunits: x * 38600, protein with an N-terminal His6 tag, calculated from sequence [Streptomyces hygroscopicus]
Molecular weight: 38600 Da (x * 38600, protein with an N-terminal His6 tag, calculated from sequence) [Streptomyces hygroscopicus]
Temperature optimum: 30 °C (assay at) [Streptomyces hygroscopicus]
Cloning: expression in Escherichia coli [Streptomyces hygroscopicus]
Names used: MppO [Streptomyces hygroscopicus]